Rac3 (MGI:MGI:2180784)
Organism: Mus musculus
Type: Gene Ontology causal activity model

Annotated activities:
- Rac3 acts causally upstream of or within regulation of cell morphogenesis [PMID 23258346]
- Rac3 acts causally upstream of or within cerebral cortex GABAergic interneuron development [PMID 23258346]
- Rac3 acts causally upstream of or within neuron projection development [PMID 16525025]
- Rac3 acts causally upstream of or within homeostasis of number of cells within a tissue [PMID 23258346]
- Rac3 acts causally upstream of or within regulation of neuron maturation [PMID 23258346]
- Rac3 acts causally upstream of or within neuromuscular process controlling balance [PMID 15964829]
- Rac3 acts causally upstream of or within synaptic transmission, GABAergic [PMID 23258346]
- Rac3 acts causally upstream of or within neuromuscular process [PMID 15964829]
- Rac3 has protein binding; input Arhgap31 [PMID 16525025]
- Rac3 has protein binding; input Ppp1r9a [PMID 16525025]
Other statements:
- Rac3 (located in growth cone) [PMID 16525025]
- Rac3 (located in neuron projection) [PMID 16525025]
- Rac3 (located in neuronal cell body) [PMID 16525025]
- Rac3 (part of filamentous actin) [PMID 16525025]